Pralidoxime Compounds
organism not stated, Comparative Toxicogenomics Database, MeSH D011220

Interactions in context:
- Pralidoxime Compounds inhibits the reaction [cyclohexyl methylphosphonofluoridate results in decreased activity of ACHE protein] (PMID 18588863)
- Pralidoxime Compounds inhibits the reaction [VX-agent results in decreased activity of ACHE protein] (PMID 18588863)
